# MYT1L (myelin transcription factor 1 like)

Organism: Homo sapiens
Source: CollecTRI2
Regulator class: DNA-binding transcription factor
Content: signed links from curated resources and from text mining of abstracts (ExTRI2); counts in brackets are statements of an increase or a decrease

Activated targets (7):
- NEUROD6 (neuronal differentiation 6): ExTRI2; PMID 28470180
- ASCL1 (achaete-scute family bHLH transcription factor 1): ExTRI2; PMID 29453933
- SLC18A3 (solute carrier family 18 member A3): ExTRI2; PMID 29453933
- NEUROG2 (neurogenin 2): ExTRI2; PMID 29453933
- TCF4 (transcription factor 4): ExTRI2; PMID 28470180
- POU3F2 (POU class 3 homeobox 2): ExTRI2; PMID 29453933
- MAP2 (microtubule associated protein 2): ExTRI2; PMID 29453933

Repressed targets (6):
- BCL11B (BCL11 transcription factor B): ExTRI2; PMID 37100461
- HES1 (hes family bHLH transcription factor 1): ExTRI2, SIGNOR (0 up, 4 down); PMID 28379941
- ID1 (inhibitor of DNA binding 1): ExTRI2 (0 up, 2 down); PMID 28470180
- ID3 (inhibitor of DNA binding 3): ExTRI2; PMID 28470180
- SCN5A (sodium voltage-gated channel alpha subunit 5): ExTRI2; PMID 36782060
- YAP1 (Yes1 associated transcriptional regulator): ExTRI2, SIGNOR (0 up, 6 down); PMID 30312684

Targets with no sign in the literature, given a positive sign by the database's default rules (5):
- POU1F1 (POU class 1 homeobox 1): ExTRI2; PMID 8631881
- CDKN1A (cyclin dependent kinase inhibitor 1A): ExTRI2; PMID 31522595
- RBFOX1 (RNA binding fox-1 homolog 1): ExTRI2; PMID 23918370
- OLIG1 (oligodendrocyte transcription factor 1): ExTRI2; PMID 29397565
- RARB (retinoic acid receptor beta): ExTRI2; PMID 8631881
